A KEGG ortholog group

Pathways
- Virion - Rotavirus (map03271)

Functional classification
- KEGG Orthology (KO) > Brite Hierarchies > Viral protein families > Viral proteins
- KEGG Orthology (KO) > Brite Hierarchies > Viral protein families > Viral fusion proteins
- Viral proteins > dsRNA viruses > Rotavirus
- Viral fusion proteins > Unclassified viral fusion proteins > Reoviridae
- Virus entry [br03220.html] > Viral entry protein - human receptor protein interactions

This ortholog is Rotavirus outer capsid protein VP7.
KEGG ortholog K24596
Symbol: VP7

References
- Small C et al. Genome heterogeneity of SA11 rotavirus due to reassortment with "O" agent. Virology 359:415-24 (2007) doi:10.1016/j.virol.2006.09.024
- Coulson BS et al. Rotavirus contains integrin ligand sequences and a disintegrin-like domain that are implicated in virus entry into cells. Proc Natl Acad Sci U S A 94:5389-94 (1997) PMID:9144247
